The Vitamin A Receptor/Transporter (STRA6) Family (TC 2.A.90)

Transporter Classification Database family. Class 2: Electrochemical Potential-driven Transporters; subclass 2.A: Porters (uniporters, symporters, antiporters). 15 transport systems.

2.A.90.1.1  The STRA6 vitamin A transporter/RBP receptor mediates cellular uptake of Vitamin A (Sun, 2011). It has 668 aas and probably 9 TMSs (Kawaguchi et al. 2015). Transport is reversible, and is probably mediated by a carrier or group translocation mechanism (Kelly and von Lintig 2015). Mechanistic features have been discussed (Kawaguchi et al. 2015), and it was concluded that energy-independent facilitated diffusion, from external retinol binding protein (RBP) to internal CRBP-1 or the corresponding CRABP (for retinoic acid) after release of the substrate into the iipid environment of the membrane or an enzyme that forms retinol esters (LRAT) provides the most probable mechanism. These vitamin A transporters play roles in visual functions. They serve as membrane receptors for dietary vitamin A uptake, storage, and transport to the eye (Martin Ask et al. 2021).
Example: STRA6 of Bos taurus (ABG81428) [Animals]
Substrates: all-trans-retinol
Protein: STRA6 (Q0V8E7) - Receptor for retinol uptake STRA6 - Bos taurus (Bovine) - 11 TMS - Cell membrane / Multi-pass membrane protein
PMIDs: 16305752, 17255476

2.A.90.1.2  Stimulated by retinoic acid gene 6, STRA6 (670 aas; 8-10 TMSs predicted with N- and C-termini outside) (Kawaguchi et al., 2008). Mechanistic features have been discussed (Kawaguchi et al. 2015), and it was concluded that energy-independent facilitated diffusion, from external holo-retinol binding protein (RBP) to internal CRBP-1 or the corresponding CRABP (for retinoic acid) after release of the substrate into the iipid environment of the membrane or an enzyme that forms retinol esters (LRAT) provides the most probable mechanism.
Example: STRA6 of Mus musculus (O70491) [Animals]
Substrates: all-trans-retinol
Protein: Stra6 (O70491) - Receptor for retinol uptake STRA6 - Mus musculus (Mouse) - 11 TMS - Cell membrane / Multi-pass membrane protein
PMIDs: 9203140, 15489334, 7644503, 8792610, 10727869, 11358845, 11832495

2.A.90.1.3  STRA6 of 667 aas and 9 - 12 putative TMSs (Zhong et al. 2013). Mechanistic features have been discussed (Kawaguchi et al. 2015), and it was concluded that energy-independent facilitated diffusion, from external holo-retinol binding protein (RBP) to internal CRBP-1 or the corresponding CRABP (for retinoic acid) after release of the substrate into the iipid environment of the membrane or an enzyme that forms retinol esters (LRAT) provides the most probable mechanism of transport. STRA6 binds RBP with a 1:1 stoichiometry (Breen et al. 2015). Zhong et al. 2020 purified and identified STRA6-associated proteins and found that the major STRA6-associated protein is calmodulin, consistent with the cryo-EM study of zebrafish STRA6 associated with calmodulin. They showed that increased calcium/calmodulin promotes cellular vitamin A efflux and suppresses vitamin A influx through STRA6. Also, calmodulin enhances the binding of apo-RBP to STRA6, and this enhancement is much more pronounced for apo-RBP than holo-RBP. Thus, calmodulin seems to regulate STRA6's vitamin A influx vs efflux activities by modulating its preferential interaction with apo-RBP or holo-RBP (Zhong et al. 2020).
Example: STRA6 of Homo sapiens [Animals]
Substrates: all-trans-retinol
Protein: STRA6 (Q9BX79) - Receptor for retinol uptake STRA6 - Homo sapiens (Human) - 11 TMS - Cell membrane / Multi-pass membrane protein

2.A.90.1.4  STRA6 of 670 aas, mediates cellular uptake of vitamin A by recognizing RBP-retinol to trigger release and internalization of retinol. Chen et al. 2016 presented the structure of zebrafish STRA6, determined to 3.9-angstrom resolution by single-particle cryo-electron microscopy. STRA6 has one intramembrane and nine transmembrane helices in an intricate dimeric assembly. Calmodulin is bound tightly to STRA6 in a noncanonical arrangement. Residues involved with RBP binding map to an arch-like structure that covers a deep lipophilic cleft. This cleft is open to the membrane, suggesting a possible mode for internalization of retinol through direct diffusion into the lipid bilayer.
Example: STRA6 of Danio rerio (Zebrafish) (Brachydanio rerio)
Substrates: all-trans-retinol
Protein: stra6 (Q1ECX5) - Receptor for retinol uptake stra6 - Danio rerio (Zebrafish) (Brachydanio rerio) - 13 TMS

2.A.90.2.1  Sea urchin protein of unknown function
Example: Uncharacterized protein of Strongylocentrotus purpuratus [Animals]
Protein: H3HYH7 - Uncharacterized protein - Strongylocentrotus purpuratus (Purple sea urchin) - 8 TMS

2.A.90.2.2  Rotifer Stra6 protein of 655 aas
Example: Stra6 homologue of Adineta (Callidina) vaga [Animals]
Substrates: all-trans-retinol
Protein: B3G4J4 - Stimulated by retinoic acid 6-like protein - Adineta vaga (Rotifer) - 12 TMS

2.A.90.2.3  Stra6 homologue of 716 aas
Example: Stra6 homologue of Capsaspora owczarzaki [Ichthyosporea (protists; amoebae)]
Substrates: all-trans-retinol
Protein: E9C5N5 - Putative uncharacterized protein - Capsaspora owczarzaki (strain ATCC 30864) - 11 TMS

2.A.90.2.4  Stra6 homologue of 1327 aas
Example: Stra6 homologue of Monosiga brevicollis [Choanoflagellida]
Substrates: all-trans-retinol
Protein: A9V333 - Predicted protein - Monosiga brevicollis (Choanoflagellate) - 11 TMS

2.A.90.2.5  Stimulated by retinoic acid gene 6 protein-like, Str61, RBPR2, of 621 aas and 11 or 12 TMSs. It acts as a high-affinity cell-surface receptor for retinol-binding protein RBP4 and mediates RBP4-dependent retinol uptake in the liver (Alapatt et al. 2013). The extracellular RBP4 ligand binding domain on the RBPR2 receptor for Vitamin A transporthas been mapped (Radhakrishnan et al. 2023).
Example: RBPR2 of Mus musculus (Mouse)
Substrates: all-trans-retinal, 11-cis-retinal, all-trans-retinol
Protein: Stra6l (Q9DBN1) - Stimulated by retinoic acid gene 6 protein-like - Mus musculus (Mouse) - 11 TMS - Cell membrane / Multi-pass membrane protein

2.A.90.3.1  Harmful bloom algal protein of unknown function, of 962 aas and 16 putative TMSs. TMSs 1-5 or 6 correspond to synaptic glycoprotein SC2, possibly a sterol reductase (TC@2.A.90.3.2 and3.3), while the last 5 TMSs are homologous to TMSs 7 - 11 in the 11 TMS STRA6 protein (2.A.90.1.1). Thus, this protein may be a fusion protein.
Example: Uncharacterized protein of Aureococcus anophagefferens [Algae]
Protein: AURANDRAFT_64002 (F0Y8J2) - Putative uncharacterized protein - Aureococcus anophagefferens (Harmful bloom alga) - 16 TMS

2.A.90.3.2  Synaptic glycoprotein SC2 of 299 aas and 6 TMSs.
Example: SC2 of Culex quinquefasciatus (Southern house mosquito) (Culex pungens)
Protein: B0WGJ0 - Synaptic glycoprotein SC2 - Culex quinquefasciatus (Southern house mosquito) - 6 TMS

2.A.90.3.3  Putative steroid reductase required for elongation of the very long chain fatty acids, of 285 aas and 6 TMSs.
Example: Reductase of Ixodes ricinus (Common tick)
Substrates: fatty acid
Protein: K1QQE6 - Trans-2,3-enoyl-CoA reductase - Crassostrea gigas (Pacific oyster) - 5 TMS

2.A.90.3.4  Steroid 5-alpha reductase, putative, of 252 aas and 6 TMSs.
Example: Reductase of Entamoeba histolytica
Protein: C4LVC4 - Steroid 5-alpha reductase, putative - Entamoeba histolytica - 4 TMS

2.A.90.3.5  Uncharacterized protein of 287 aas and 5 or 6 TMSs.
Example: UP of Entamoeba histolytica
Protein: C4M0Z7 - Uncharacterized protein - Entamoeba histolytica - 5 TMS

2.A.90.3.6  The human steroid 5alpha-reductase 2 of 254 aas and 7 TMSs. The x-ray structure has been determined to 2.8 Å with the anti-androgen drug finasteride bound (Xiao et al. 2020). It catalyzes the reduction of testosterone to dihydrotestosterone, and mutations in the SRD5A2 gene have been linked to 5alpha-reductase deficiency and prostate cancer. Finasteride and dutasteride, as SRD5A2 inhibitors, are widely used antiandrogen drugs for benign prostate hyperplasia. Xiao et al. 2020 showed a unique 7-TMS topology and an intermediate adduct of finasteride and NADPH as NADP-dihydrofinasteride in a largely enclosed binding cavity inside the transmembrane domain. Structural analysis together with computational and mutagenesis studies reveal the molecular mechanisms of the catalyzed reaction and of finasteride inhibition involving residues E57 and Y91. Molecular dynamics simulation results indicated conformational dynamics of the cytosolic region that regulate NADPH/NADP(+) exchange (Xiao et al. 2020).
Example: SRD5A2 of Homo sapiens
Substrates: steroid
Protein: SRD5A2 (P31213) - 3-oxo-5-alpha-steroid 4-dehydrogenase 2 - Homo sapiens (Human) - 7 TMS - Microsome membrane / Multi-pass membrane protein